Organism: Vigna radiata var. radiata (Mung bean) (Phaseolus aureus)

Member: Omega-3 fatty acid desaturase, endoplasmic reticulum, gene ARG1, UniProt P32291, EC 1.14.19.-
  Location: Endoplasmic reticulum membrane; Multi-pass membrane protein
  Function: Microsomal (ER) omega-3 fatty acid desaturase introduces the third double bond in the biosynthesis of 18:3 fatty acids, important constituents of plant membranes. It is thought to use cytochrome b5 as an electron donor and to act on fatty acids esterified to phosphatidylcholine and, possibly, other phospholipids.

Pathway: polyunsaturated fatty acid biosynthesis (lipid metabolism) in Vigna radiata var. radiata (Mung bean) (Phaseolus aureus).
